Mechanism by which Pin1 regulates NAFLD
Pin1 Exacerbates Non-Alcoholic Fatty Liver Disease by Enhancing Its Activity through Binding to ACC1. Yiyi Jin, et al. Int J Mol Sci. 2024 Jun;25(11). PMC11171836, F11

Diagram of the mechanism by which Pin1 regulates NAFLD. On the one hand, Pin1 promotes liver lipid aggregation, inflammation, and fibrosis by inhibiting AMPK mediated phosphorylation of ACC1 and downstream signaling pathway proteins, exacerbating non-alcoholic fatty liver disease; On the other hand, Pin1 regulates the activation of SREBP1, promotes the expression of fat synthase, aggravates liver lipid deposition, and promotes the process of NAFLD. During this process, Pin1 can enhance the activity of ACC1 by directly binding to block its phosphorylation, thereby accelerating the synthesis of fatty acids and promoting liver steatosis by acting on the AMPK/ACC1 pathway

Candidate Homo sapiens genes, from OCR of the figure and alias matching: PIN1, CPT1A, FASN
